Reactive and Senescent Astroglial Phenotypes as Hallmarks of Brain Pathologies
Reactive and Senescent Astroglial Phenotypes as Hallmarks of Brain Pathologies. Andrijana Lazic, et al. Int J Mol Sci. 2022 May;23(9):4995. PMC9100382, F3

Simplified schematic representation of the major signaling pathways involved in astrocytes upon ischemia, displaying beneficial and/or detrimental effects in CNS pathology. Sirtuin 1, 2, 4 and 5 (SIRT1, SIRT2, SIRT4, and SIRT5, respectively) are shown to protect the brain. Sirtuin 3 (SIRT3) is largely neuroprotective in ischemic stroke, but it has been also shown that it can lead to the mitochondrial accumulation of the pro-apoptotic lipid molecule. Sirtuin 6 (SIRT6) leads to necrotic cell death, while the consequence of sirtuin 7 (SIRT7) up-regulation is still unknown. The purinergic pathway in reactivated astrocytes mainly acts through Purinergic P2X Receptor 7 (P2X7) and Purinergic Receptor P2Y G-Protein Coupled 12 (P2Y12) receptors showing beneficial effects. Multiple EGF-like Domain 10 (MEGF10) and GULP PTB Containing Engulfment Adaptor 1 (GULP1) as phagocytic pathways are up-regulated together with ATP Binding Cassette Subfamily A Member 1 (ABCA1) and contribute to the remodeling of damaged tissues. NF-E2-related factor 2 (NRF2) also shows a neuroprotective role, while the NF-kß signaling pathway contributes to the progression of ischemia. MAPK/ERK, PI3K/AKT and JAK/STAT3 signaling pathways can aggravate or alleviate neuronal damage upon ischemia. The MAPK/ERK pathway shows pro-apoptotic roles in astrocytes upon ischemia, while the activation of this pathway is able to mediate post-ischemic astrocyte proliferation and survival trough changes in Bcl-2-B-cell lymphoma 2 (Bcl-2) gene expression. PI3K/AKT can either induce neuronal survival or neuronal death through changes in Bcl-2 gene expression. The inhibition of the JAK2/STAT3 signaling pathway can reduce the expression of High-Mobility Group Box 1 (HMGB1) in brain tissue after cerebral ischemia, which further reduces the inflammatory response, while the STAT3 pathway can target glypican 6 (Gpc6) in astrocytes towards neuroprotective phenotypes and neural regeneration.

Possible Homo sapiens genes, matched automatically to the figure's text: ABCA1, GULP1, MEGF10, SIRT3, SIRT2, SIRT1, SIRT6, GPC6, STAT3, HMGB1
